Reactions with no subsystem in Papiliotrema laurentii (part 2 of 8)
Subsystem of papla-GEM, a genome-scale metabolic model of Papiliotrema laurentii. It holds 1432 reactions and 325 genes.

- 1-phosphatidyl-1D-myo-inositol (1-18:0, 2-18:2) [Golgi membrane] + ceramide-1 (C24) [Golgi] → diglyceride (1-18:0, 2-18:2) [Golgi membrane] + inositol-P-ceramide A (C24) [Golgi]. IPC synthase (PI (1-18:0, 2-18:2) ceramide-1 (C24)), encoded by PAPLA_04603 and PAPLA_04219.
- diglyceride (1-18:0, 2-18:2) [endoplasmic reticulum membrane] ⇌ diglyceride (1-18:0, 2-18:2) [Golgi membrane]. diglyceride (1-18:0, 2-18:2) transport, ER membrane-Golgi membrane, no gene assigned.
- inositol-P-ceramide A (C24) [Golgi] ⇌ inositol-P-ceramide A (C24) [endoplasmic reticulum]. IPC transport, no gene assigned.
- 1-phosphatidyl-1D-myo-inositol (1-18:0, 2-18:2) [Golgi membrane] + ceramide-1 (C26) [Golgi] → diglyceride (1-18:0, 2-18:2) [Golgi membrane] + inositol-P-ceramide A (C26) [Golgi]. IPC synthase (PI (1-18:0, 2-18:2) ceramide-1 (C26)), encoded by PAPLA_04603 and PAPLA_04219.
- inositol-P-ceramide A (C26) [Golgi] ⇌ inositol-P-ceramide A (C26) [endoplasmic reticulum]. IPC transport, no gene assigned.
- 1-phosphatidyl-1D-myo-inositol (1-18:0, 2-18:2) + ATP → 1-phosphatidyl-1D-myo-inositol 4-phosphate (1-18:0, 2-18:2) + H+ + ADP in the Golgi membrane. phosphatidylinositol 4-kinase (1-18:0, 2-18:2), Golgi membrane, encoded by (PAPLA_00428 and PAPLA_02367) or PAPLA_02367.
- 1-phosphatidyl-1D-myo-inositol 4-phosphate (1-18:0, 2-18:2) + H2O → 1-phosphatidyl-1D-myo-inositol (1-18:0, 2-18:2) + phosphate in the Golgi membrane. PI 4-P phosphatase (1-18:0, 2-18:2), Golgi membrane, encoded by PAPLA_00633 or PAPLA_05592.
- 1-phosphatidyl-1D-myo-inositol (1-18:0, 2-18:2) [endoplasmic reticulum membrane] ⇌ 1-phosphatidyl-1D-myo-inositol (1-18:0, 2-18:2) [nucleus]. 1-phosphatidyl-1D-myo-inositol (1-18:0, 2-18:2) transport, ER membrane-nucleus, no gene assigned.
- 1-phosphatidyl-1D-myo-inositol (1-18:0, 2-18:2) + ATP → 1-phosphatidyl-1D-myo-inositol 4-phosphate (1-18:0, 2-18:2) + ADP + H+ in the nucleus. phosphatidylinositol 4-kinase (1-18:0, 2-18:2), nucleus, encoded by PAPLA_02367.
- 1-phosphatidyl-1D-myo-inositol 4-phosphate (1-18:0, 2-18:2) + ATP → 1-phosphatidyl-1D-myo-inositol 4,5-bisphosphate (1-18:0, 2-18:2) + ADP + H+ in the nucleus. PI 4-P 5-kinase (1-18:0, 2-18:2), nucleus, encoded by PAPLA_01574.
- 1-phosphatidyl-1D-myo-inositol 4,5-bisphosphate (1-18:0, 2-18:2) + H2O → diglyceride (1-18:0, 2-18:2) + 1D-myo-inositol 1,4,5-trisphosphate + H+ in the nucleus. PI 4,5-P2 phospholipase C (1-18:0, 2-18:2), nucleus, encoded by PAPLA_03893.
- diglyceride (1-18:0, 2-18:2) [endoplasmic reticulum membrane] ⇌ diglyceride (1-18:0, 2-18:2) [nucleus]. diglyceride (1-18:0, 2-18:2) transport, ER membrane-nucleus, no gene assigned.
- 1-phosphatidyl-1D-myo-inositol 4,5-bisphosphate (1-18:0, 2-18:2) [cytoplasm] ⇌ 1-phosphatidyl-1D-myo-inositol 4,5-bisphosphate (1-18:0, 2-18:2) [nucleus]. 1-phosphatidyl-1D-myo-inositol 4,5-bisphosphate (1-18:0, 2-18:2) transport, cytoplasm-nucleus, no gene assigned.
- 1-phosphatidyl-1D-myo-inositol (1-18:0, 2-18:2) [endoplasmic reticulum membrane] ⇌ 1-phosphatidyl-1D-myo-inositol (1-18:0, 2-18:2) [vacuolar membrane]. 1-phosphatidyl-1D-myo-inositol (1-18:0, 2-18:2) transport, ER membrane-vacuolar membrane, no gene assigned.
- 1-phosphatidyl-1D-myo-inositol (1-18:0, 2-18:2) + ATP → 1-phosphatidyl-1D-myo-inositol 3-phosphate (1-18:0, 2-18:2) + H+ + ADP in the vacuolar membrane. phosphatidylinositol 3-kinase (1-18:0, 2-18:2), vacuolar membrane, encoded by PAPLA_02262 and PAPLA_03964.
- 1-phosphatidyl-1D-myo-inositol 3-phosphate (1-18:0, 2-18:2) + ATP → 1-phosphatidyl-1D-myo-inositol 3,5-bisphosphate (1-18:0, 2-18:2) + H+ + ADP in the vacuolar membrane. PI 3-P 5-kinase (1-18:0, 2-18:2), vacuolar membrane, encoded by PAPLA_02729 or PAPLA_03129.
- 1-phosphatidyl-1D-myo-inositol 3,5-bisphosphate (1-18:0, 2-18:2) + H2O → 1-phosphatidyl-1D-myo-inositol 3-phosphate (1-18:0, 2-18:2) + phosphate in the vacuolar membrane. PI 3,5-P2 phosphatase (1-18:0, 2-18:2), vacuolar membrane, encoded by (PAPLA_03369 and PAPLA_05592) or (PAPLA_03369 and PAPLA_00633).
- 1-phosphatidyl-1D-myo-inositol 3-phosphate (1-18:0, 2-18:2) [vacuolar membrane] ⇌ 1-phosphatidyl-1D-myo-inositol 3-phosphate (1-18:0, 2-18:2) [endoplasmic reticulum membrane]. 1-phosphatidyl-1D-myo-inositol 3-phosphate (1-18:0, 2-18:2) transport, vacuolar membrane-endoplasmic reticulum membrane, no gene assigned.
- 1-phosphatidyl-1D-myo-inositol 3-phosphate (1-18:0, 2-18:2) [vacuolar membrane] ⇌ 1-phosphatidyl-1D-myo-inositol 3-phosphate (1-18:0, 2-18:2) [Golgi membrane]. 1-phosphatidyl-1D-myo-inositol 3-phosphate (1-18:0, 2-18:2) transport, vacuolar membrane-Golgi membrane, no gene assigned.
- 1-phosphatidyl-1D-myo-inositol 3-phosphate (1-18:0, 2-18:2) + H2O → 1-phosphatidyl-1D-myo-inositol (1-18:0, 2-18:2) + phosphate in the Golgi membrane. PI 3-P phosphatase (1-18:0, 2-18:2), Golgi membrane, encoded by PAPLA_05592.
- 1-phosphatidyl-1D-myo-inositol 3,5-bisphosphate (1-18:0, 2-18:2) [vacuolar membrane] ⇌ 1-phosphatidyl-1D-myo-inositol 3,5-bisphosphate (1-18:0, 2-18:2) [cytoplasm]. 1-phosphatidyl-1D-myo-inositol 3,5-bisphosphate (1-18:0, 2-18:2) transport, vacuolar membrane-cytoplasm, no gene assigned.
- 1-phosphatidyl-1D-myo-inositol 3,5-bisphosphate (1-18:0, 2-18:2) [vacuolar membrane] ⇌ 1-phosphatidyl-1D-myo-inositol 3,5-bisphosphate (1-18:0, 2-18:2) [cell envelope]. 1-phosphatidyl-1D-myo-inositol 3,5-bisphosphate (1-18:0, 2-18:2) transport, vacuolar membrane-cell envelope, no gene assigned.
- 1-phosphatidyl-1D-myo-inositol 3,5-bisphosphate (1-18:0, 2-18:2) + H2O → 1-phosphatidyl-1D-myo-inositol 3-phosphate (1-18:0, 2-18:2) + phosphate in the cell envelope. PI 3,5-P2 phosphatase (1-18:0, 2-18:2), cell envelope, encoded by PAPLA_00633.
- 1-phosphatidyl-1D-myo-inositol 3-phosphate (1-18:0, 2-18:2) + H2O → 1-phosphatidyl-1D-myo-inositol (1-18:0, 2-18:2) + phosphate in the cell envelope. PI 3-P phosphatase (1-18:0, 2-18:2), cell envelope, encoded by PAPLA_00633.
- 1-phosphatidyl-1D-myo-inositol (1-18:0, 2-18:2) + ATP → 1-phosphatidyl-1D-myo-inositol 4-phosphate (1-18:0, 2-18:2) + H+ + ADP in the vacuolar membrane. phosphatidylinositol 4-kinase (1-18:0, 2-18:2), vacuolar membrane, no gene assigned.
- 1-phosphatidyl-1D-myo-inositol (1-18:0, 2-18:2) [endoplasmic reticulum membrane] → 0.28044 C18:2 chain [cytoplasm] + 0.8631 1-phosphatidyl-1D-myo-inositol backbone [cytoplasm] + 0.28448 C18:0 chain [cytoplasm]. 1-phosphatidyl-1D-myo-inositol (1-18:0, 2-18:2) [endoplasmic reticulum membrane] SLIME rxn, no gene assigned.
- 1-phosphatidyl-1D-myo-inositol (1-18:0, 2-18:2) [endoplasmic reticulum membrane] → 0.28044 C18:2 chain [cytoplasm] + 0.8631 1-phosphatidyl-1D-myo-inositol backbone [cytoplasm] + 0.28448 C18:0 chain [cytoplasm]. 1-phosphatidyl-1D-myo-inositol (1-18:0, 2-18:2) [endoplasmic reticulum membrane] SLIME rxn, no gene assigned.
- 1-phosphatidyl-1D-myo-inositol 4,5-bisphosphate (1-18:0, 2-18:2) [cytoplasm] ⇌ 1-phosphatidyl-1D-myo-inositol 4,5-bisphosphate (1-18:0, 2-18:2) [cell envelope]. 1-phosphatidyl-1D-myo-inositol 4,5-bisphosphate (1-18:0, 2-18:2) transport, cytoplasm-cell envelope, no gene assigned.
- CDP-diacylglycerol (1-18:0, 2-18:2) + L-serine → phosphatidyl-L-serine (1-18:0, 2-18:2) + H+ + CMP in the endoplasmic reticulum membrane. PS synthase (1-18:0, 2-18:2), endoplasmic reticulum membrane, encoded by PAPLA_00682.
- phosphatidyl-L-serine (1-18:0, 2-18:2) [endoplasmic reticulum membrane] ⇌ phosphatidyl-L-serine (1-18:0, 2-18:2) [cell envelope]. phosphatidyl-L-serine (1-18:0, 2-18:2) transport, ER membrane-cell envelope, no gene assigned.
- phosphatidyl-L-serine (1-18:0, 2-18:2) + H2O → linoleate + 1-acylglycerophosphoserine (18:0) + H+ in the cell envelope. PS phospholipase B (1-18:0, 2-18:2), cell envelope, encoded by PAPLA_05497.
- 1-acylglycerophosphoserine (18:0) + H2O → sn-glycero-3-phosphoserine + H+ + stearate in the cell envelope. LPS phospholipase B (18:0), cell envelope, encoded by PAPLA_05497.
- phosphatidyl-L-serine (1-18:0, 2-18:2) [endoplasmic reticulum membrane] ⇌ phosphatidyl-L-serine (1-18:0, 2-18:2) [mitochondrial membrane]. phosphatidyl-L-serine (1-18:0, 2-18:2) transport, ER membrane-mitochondrial membrane, no gene assigned.
- phosphatidyl-L-serine (1-18:0, 2-18:2) + H+ → phosphatidylethanolamine (1-18:0, 2-18:2) + CO2 in the mitochondrial membrane. PS decarboxylase (1-18:0, 2-18:2), mitochondrial membrane, encoded by PAPLA_00279.
- phosphatidylethanolamine (1-18:0, 2-18:2) [endoplasmic reticulum membrane] ⇌ phosphatidylethanolamine (1-18:0, 2-18:2) [mitochondrial membrane]. phosphatidylethanolamine (1-18:0, 2-18:2) transport, ER membrane-mitochondrial membrane, no gene assigned.
- phosphatidyl-L-serine (1-18:0, 2-18:2) [endoplasmic reticulum membrane] ⇌ phosphatidyl-L-serine (1-18:0, 2-18:2) [vacuolar membrane]. phosphatidyl-L-serine (1-18:0, 2-18:2) transport, ER membrane-vacuolar membrane, no gene assigned.
- phosphatidyl-L-serine (1-18:0, 2-18:2) + H+ → phosphatidylethanolamine (1-18:0, 2-18:2) + CO2 in the vacuolar membrane. PS decarboxylase (1-18:0, 2-18:2), vacuolar membrane, encoded by PAPLA_01262 or PAPLA_02654.
- phosphatidylethanolamine (1-18:0, 2-18:2) [endoplasmic reticulum membrane] ⇌ phosphatidylethanolamine (1-18:0, 2-18:2) [vacuolar membrane]. phosphatidylethanolamine (1-18:0, 2-18:2) transport, ER membrane-vacuolar membrane, no gene assigned.
- phosphatidyl-L-serine (1-18:0, 2-18:2) [endoplasmic reticulum membrane] → 0.28044 C18:2 chain [cytoplasm] + 0.78804 phosphatidyl-L-serine backbone [endoplasmic reticulum membrane] + 0.28448 C18:0 chain [cytoplasm]. phosphatidyl-L-serine (1-18:0, 2-18:2) [endoplasmic reticulum membrane] SLIME rxn, no gene assigned.
- phosphatidyl-L-serine backbone [endoplasmic reticulum membrane] ⇌ phosphatidyl-L-serine backbone [cytoplasm]. phosphatidyl-L-serine transport, ER membrane-cytoplasm, no gene assigned.
- phosphatidyl-L-serine (1-18:0, 2-18:2) [endoplasmic reticulum membrane] → 0.28044 C18:2 chain [cytoplasm] + 0.78804 phosphatidyl-L-serine backbone [endoplasmic reticulum membrane] + 0.28448 C18:0 chain [cytoplasm]. phosphatidyl-L-serine (1-18:0, 2-18:2) [endoplasmic reticulum membrane] SLIME rxn, no gene assigned.
- phosphatidate (1-18:0, 2-18:2) + H2O → diglyceride (1-18:0, 2-18:2) + phosphate in the endoplasmic reticulum membrane. PA phosphatase (1-18:0, 2-18:2), endoplasmic reticulum membrane, encoded by PAPLA_05530.
- diglyceride (1-18:0, 2-18:2) + CDP-choline → phosphatidylcholine (1-18:0, 2-18:2) + H+ + CMP in the endoplasmic reticulum membrane. cholinephosphotransferase (1-18:0, 2-18:2), endoplasmic reticulum membrane, encoded by PAPLA_02595.
- phosphatidylcholine (1-18:0, 2-18:2) + H2O → linoleate + H+ + 1-acylglycerophosphocholine (18:0) in the endoplasmic reticulum membrane. PC phospholipase B (1-18:0, 2-18:2), endoplasmic reticulum membrane, encoded by PAPLA_03331 or PAPLA_03332.
- linoleate + CoA + ATP → linoleoyl-CoA + AMP + diphosphate in the endoplasmic reticulum membrane. fatty-acid--CoA ligase (linoleate), endoplasmic reticulum membrane, encoded by PAPLA_01188 or PAPLA_04263.
- linoleoyl-CoA + 1-acyl-sn-glycerol 3-phosphate (16:0) → phosphatidate (1-16:0, 2-18:2) + CoA in the endoplasmic reticulum membrane. 1-acyl-sn-glycerol-3-phosphate acyltransferase (1-16:0, 2-18:2), endoplasmic reticulum membrane, encoded by PAPLA_01612 or PAPLA_02926 or PAPLA_04498.
- phosphatidate (1-16:0, 2-18:2) + H+ + CTP ⇌ CDP-diacylglycerol (1-16:0, 2-18:2) + diphosphate in the endoplasmic reticulum membrane. CDP-diacylglycerol synthase (1-16:0, 2-18:2), endoplasmic reticulum membrane, encoded by PAPLA_02551.
- CDP-diacylglycerol (1-16:0, 2-18:2) + myo-inositol → 1-phosphatidyl-1D-myo-inositol (1-16:0, 2-18:2) + H+ + CMP in the endoplasmic reticulum membrane. PI synthase (1-16:0, 2-18:2), endoplasmic reticulum membrane, encoded by PAPLA_00854.
- 1-phosphatidyl-1D-myo-inositol (1-16:0, 2-18:2) [endoplasmic reticulum membrane] ⇌ 1-phosphatidyl-1D-myo-inositol (1-16:0, 2-18:2) [cytoplasm]. 1-phosphatidyl-1D-myo-inositol (1-16:0, 2-18:2) transport, ER membrane-cytoplasm, no gene assigned.
- 1-phosphatidyl-1D-myo-inositol (1-16:0, 2-18:2) [endoplasmic reticulum membrane] ⇌ 1-phosphatidyl-1D-myo-inositol (1-16:0, 2-18:2) [cell envelope]. 1-phosphatidyl-1D-myo-inositol (1-16:0, 2-18:2) transport, ER membrane-cell envelope, no gene assigned.
- 1-phosphatidyl-1D-myo-inositol (1-16:0, 2-18:2) + ATP → 1-phosphatidyl-1D-myo-inositol 4-phosphate (1-16:0, 2-18:2) + H+ + ADP in the cell envelope. phosphatidylinositol 4-kinase (1-16:0, 2-18:2), cell envelope, encoded by PAPLA_02367.
- 1-phosphatidyl-1D-myo-inositol 4-phosphate (1-16:0, 2-18:2) + ATP → 1-phosphatidyl-1D-myo-inositol 4,5-bisphosphate (1-16:0, 2-18:2) + H+ + ADP in the cell envelope. PI 4-P 5-kinase (1-16:0, 2-18:2), cell envelope, encoded by PAPLA_01574.
- 1-phosphatidyl-1D-myo-inositol 4,5-bisphosphate (1-16:0, 2-18:2) + H2O → 1-phosphatidyl-1D-myo-inositol 4-phosphate (1-16:0, 2-18:2) + phosphate in the cell envelope. PI 4,5-P2 phosphatase (1-16:0, 2-18:2), cell envelope, encoded by PAPLA_00633.
- 1-phosphatidyl-1D-myo-inositol 4-phosphate (1-16:0, 2-18:2) + H2O → 1-phosphatidyl-1D-myo-inositol (1-16:0, 2-18:2) + phosphate in the cell envelope. PI 4-P phosphatase (1-16:0, 2-18:2), cell envelope, encoded by PAPLA_00633.
- 1-phosphatidyl-1D-myo-inositol (1-16:0, 2-18:2) + H2O → linoleate + 1-acylglycerophosphoinositol (16:0) + H+ in the cell envelope. PI phospholipase B (1-16:0, 2-18:2), cell envelope, encoded by PAPLA_05497.
- 1-phosphatidyl-1D-myo-inositol 4-phosphate (1-16:0, 2-18:2) [cell envelope] ⇌ 1-phosphatidyl-1D-myo-inositol 4-phosphate (1-16:0, 2-18:2) [cytoplasm]. 1-phosphatidyl-1D-myo-inositol 4-phosphate (1-16:0, 2-18:2) transport, cell envelope-cytoplasm, no gene assigned.
- 1-phosphatidyl-1D-myo-inositol 4-phosphate (1-16:0, 2-18:2) [cell envelope] ⇌ 1-phosphatidyl-1D-myo-inositol 4-phosphate (1-16:0, 2-18:2) [endoplasmic reticulum membrane]. 1-phosphatidyl-1D-myo-inositol 4-phosphate (1-16:0, 2-18:2) transport, cell envelope-endoplasmic reticulum membrane, no gene assigned.
- 1-phosphatidyl-1D-myo-inositol 4-phosphate (1-16:0, 2-18:2) + H2O → 1-phosphatidyl-1D-myo-inositol (1-16:0, 2-18:2) + phosphate in the endoplasmic reticulum membrane. PI 4-P phosphatase (1-16:0, 2-18:2), endoplasmic reticulum membrane, encoded by PAPLA_00633 or PAPLA_05592.
- 1-phosphatidyl-1D-myo-inositol (1-16:0, 2-18:2) [endoplasmic reticulum membrane] ⇌ 1-phosphatidyl-1D-myo-inositol (1-16:0, 2-18:2) [Golgi membrane]. 1-phosphatidyl-1D-myo-inositol (1-16:0, 2-18:2) transport, ER membrane-Golgi membrane, no gene assigned.
- 1-phosphatidyl-1D-myo-inositol (1-16:0, 2-18:2) [Golgi membrane] + ceramide-1 (C24) [Golgi] → diglyceride (1-16:0, 2-18:2) [Golgi membrane] + inositol-P-ceramide A (C24) [Golgi]. IPC synthase (PI (1-16:0, 2-18:2) ceramide-1 (C24)), encoded by PAPLA_04603 and PAPLA_04219.
- diglyceride (1-16:0, 2-18:2) [endoplasmic reticulum membrane] ⇌ diglyceride (1-16:0, 2-18:2) [Golgi membrane]. diglyceride (1-16:0, 2-18:2) transport, ER membrane-Golgi membrane, no gene assigned.
- 1-phosphatidyl-1D-myo-inositol (1-16:0, 2-18:2) [Golgi membrane] + ceramide-1 (C26) [Golgi] → diglyceride (1-16:0, 2-18:2) [Golgi membrane] + inositol-P-ceramide A (C26) [Golgi]. IPC synthase (PI (1-16:0, 2-18:2) ceramide-1 (C26)), encoded by PAPLA_04603 and PAPLA_04219.
- 1-phosphatidyl-1D-myo-inositol (1-16:0, 2-18:2) + ATP → 1-phosphatidyl-1D-myo-inositol 4-phosphate (1-16:0, 2-18:2) + H+ + ADP in the Golgi membrane. phosphatidylinositol 4-kinase (1-16:0, 2-18:2), Golgi membrane, encoded by (PAPLA_00428 and PAPLA_02367) or PAPLA_02367.
- 1-phosphatidyl-1D-myo-inositol 4-phosphate (1-16:0, 2-18:2) + H2O → 1-phosphatidyl-1D-myo-inositol (1-16:0, 2-18:2) + phosphate in the Golgi membrane. PI 4-P phosphatase (1-16:0, 2-18:2), Golgi membrane, encoded by PAPLA_00633 or PAPLA_05592.
- 1-phosphatidyl-1D-myo-inositol (1-16:0, 2-18:2) [endoplasmic reticulum membrane] ⇌ 1-phosphatidyl-1D-myo-inositol (1-16:0, 2-18:2) [nucleus]. 1-phosphatidyl-1D-myo-inositol (1-16:0, 2-18:2) transport, ER membrane-nucleus, no gene assigned.
- 1-phosphatidyl-1D-myo-inositol (1-16:0, 2-18:2) + ATP → 1-phosphatidyl-1D-myo-inositol 4-phosphate (1-16:0, 2-18:2) + ADP + H+ in the nucleus. phosphatidylinositol 4-kinase (1-16:0, 2-18:2), nucleus, encoded by PAPLA_02367.
- 1-phosphatidyl-1D-myo-inositol 4-phosphate (1-16:0, 2-18:2) + ATP → 1-phosphatidyl-1D-myo-inositol 4,5-bisphosphate (1-16:0, 2-18:2) + ADP + H+ in the nucleus. PI 4-P 5-kinase (1-16:0, 2-18:2), nucleus, encoded by PAPLA_01574.
- 1-phosphatidyl-1D-myo-inositol 4,5-bisphosphate (1-16:0, 2-18:2) + H2O → diglyceride (1-16:0, 2-18:2) + 1D-myo-inositol 1,4,5-trisphosphate + H+ in the nucleus. PI 4,5-P2 phospholipase C (1-16:0, 2-18:2), nucleus, encoded by PAPLA_03893.
- diglyceride (1-16:0, 2-18:2) [endoplasmic reticulum membrane] ⇌ diglyceride (1-16:0, 2-18:2) [nucleus]. diglyceride (1-16:0, 2-18:2) transport, ER membrane-nucleus, no gene assigned.
- 1-phosphatidyl-1D-myo-inositol 4,5-bisphosphate (1-16:0, 2-18:2) [cytoplasm] ⇌ 1-phosphatidyl-1D-myo-inositol 4,5-bisphosphate (1-16:0, 2-18:2) [nucleus]. 1-phosphatidyl-1D-myo-inositol 4,5-bisphosphate (1-16:0, 2-18:2) transport, cytoplasm-nucleus, no gene assigned.
- 1-phosphatidyl-1D-myo-inositol (1-16:0, 2-18:2) [endoplasmic reticulum membrane] ⇌ 1-phosphatidyl-1D-myo-inositol (1-16:0, 2-18:2) [vacuolar membrane]. 1-phosphatidyl-1D-myo-inositol (1-16:0, 2-18:2) transport, ER membrane-vacuolar membrane, no gene assigned.
- 1-phosphatidyl-1D-myo-inositol (1-16:0, 2-18:2) + ATP → 1-phosphatidyl-1D-myo-inositol 3-phosphate (1-16:0, 2-18:2) + H+ + ADP in the vacuolar membrane. phosphatidylinositol 3-kinase (1-16:0, 2-18:2), vacuolar membrane, encoded by PAPLA_02262 and PAPLA_03964.
- 1-phosphatidyl-1D-myo-inositol 3-phosphate (1-16:0, 2-18:2) + ATP → 1-phosphatidyl-1D-myo-inositol 3,5-bisphosphate (1-16:0, 2-18:2) + H+ + ADP in the vacuolar membrane. PI 3-P 5-kinase (1-16:0, 2-18:2), vacuolar membrane, encoded by PAPLA_02729 or PAPLA_03129.
- 1-phosphatidyl-1D-myo-inositol 3,5-bisphosphate (1-16:0, 2-18:2) + H2O → 1-phosphatidyl-1D-myo-inositol 3-phosphate (1-16:0, 2-18:2) + phosphate in the vacuolar membrane. PI 3,5-P2 phosphatase (1-16:0, 2-18:2), vacuolar membrane, encoded by (PAPLA_03369 and PAPLA_05592) or (PAPLA_03369 and PAPLA_00633).
- 1-phosphatidyl-1D-myo-inositol 3-phosphate (1-16:0, 2-18:2) [vacuolar membrane] ⇌ 1-phosphatidyl-1D-myo-inositol 3-phosphate (1-16:0, 2-18:2) [endoplasmic reticulum membrane]. 1-phosphatidyl-1D-myo-inositol 3-phosphate (1-16:0, 2-18:2) transport, vacuolar membrane-endoplasmic reticulum membrane, no gene assigned.
- 1-phosphatidyl-1D-myo-inositol 3-phosphate (1-16:0, 2-18:2) [vacuolar membrane] ⇌ 1-phosphatidyl-1D-myo-inositol 3-phosphate (1-16:0, 2-18:2) [Golgi membrane]. 1-phosphatidyl-1D-myo-inositol 3-phosphate (1-16:0, 2-18:2) transport, vacuolar membrane-Golgi membrane, no gene assigned.
- 1-phosphatidyl-1D-myo-inositol 3-phosphate (1-16:0, 2-18:2) + H2O → 1-phosphatidyl-1D-myo-inositol (1-16:0, 2-18:2) + phosphate in the Golgi membrane. PI 3-P phosphatase (1-16:0, 2-18:2), Golgi membrane, encoded by PAPLA_05592.
- 1-phosphatidyl-1D-myo-inositol 3,5-bisphosphate (1-16:0, 2-18:2) [vacuolar membrane] ⇌ 1-phosphatidyl-1D-myo-inositol 3,5-bisphosphate (1-16:0, 2-18:2) [cytoplasm]. 1-phosphatidyl-1D-myo-inositol 3,5-bisphosphate (1-16:0, 2-18:2) transport, vacuolar membrane-cytoplasm, no gene assigned.
- 1-phosphatidyl-1D-myo-inositol 3,5-bisphosphate (1-16:0, 2-18:2) [vacuolar membrane] ⇌ 1-phosphatidyl-1D-myo-inositol 3,5-bisphosphate (1-16:0, 2-18:2) [cell envelope]. 1-phosphatidyl-1D-myo-inositol 3,5-bisphosphate (1-16:0, 2-18:2) transport, vacuolar membrane-cell envelope, no gene assigned.
- 1-phosphatidyl-1D-myo-inositol 3,5-bisphosphate (1-16:0, 2-18:2) + H2O → 1-phosphatidyl-1D-myo-inositol 3-phosphate (1-16:0, 2-18:2) + phosphate in the cell envelope. PI 3,5-P2 phosphatase (1-16:0, 2-18:2), cell envelope, encoded by PAPLA_00633.
- 1-phosphatidyl-1D-myo-inositol 3-phosphate (1-16:0, 2-18:2) + H2O → 1-phosphatidyl-1D-myo-inositol (1-16:0, 2-18:2) + phosphate in the cell envelope. PI 3-P phosphatase (1-16:0, 2-18:2), cell envelope, encoded by PAPLA_00633.
- 1-phosphatidyl-1D-myo-inositol (1-16:0, 2-18:2) + ATP → 1-phosphatidyl-1D-myo-inositol 4-phosphate (1-16:0, 2-18:2) + H+ + ADP in the vacuolar membrane. phosphatidylinositol 4-kinase (1-16:0, 2-18:2), vacuolar membrane, no gene assigned.
- 1-phosphatidyl-1D-myo-inositol (1-16:0, 2-18:2) [endoplasmic reticulum membrane] → 0.28044 C18:2 chain [cytoplasm] + 0.83504 1-phosphatidyl-1D-myo-inositol backbone [cytoplasm] + 0.25642 C16:0 chain [cytoplasm]. 1-phosphatidyl-1D-myo-inositol (1-16:0, 2-18:2) [endoplasmic reticulum membrane] SLIME rxn, no gene assigned.
- 1-phosphatidyl-1D-myo-inositol (1-16:0, 2-18:2) [endoplasmic reticulum membrane] → 0.28044 C18:2 chain [cytoplasm] + 0.83504 1-phosphatidyl-1D-myo-inositol backbone [cytoplasm] + 0.25642 C16:0 chain [cytoplasm]. 1-phosphatidyl-1D-myo-inositol (1-16:0, 2-18:2) [endoplasmic reticulum membrane] SLIME rxn, no gene assigned.
- 1-phosphatidyl-1D-myo-inositol 4,5-bisphosphate (1-16:0, 2-18:2) [cytoplasm] ⇌ 1-phosphatidyl-1D-myo-inositol 4,5-bisphosphate (1-16:0, 2-18:2) [cell envelope]. 1-phosphatidyl-1D-myo-inositol 4,5-bisphosphate (1-16:0, 2-18:2) transport, cytoplasm-cell envelope, no gene assigned.
- CDP-diacylglycerol (1-16:0, 2-18:2) + L-serine → phosphatidyl-L-serine (1-16:0, 2-18:2) + H+ + CMP in the endoplasmic reticulum membrane. PS synthase (1-16:0, 2-18:2), endoplasmic reticulum membrane, encoded by PAPLA_00682.
- phosphatidyl-L-serine (1-16:0, 2-18:2) [endoplasmic reticulum membrane] ⇌ phosphatidyl-L-serine (1-16:0, 2-18:2) [cell envelope]. phosphatidyl-L-serine (1-16:0, 2-18:2) transport, ER membrane-cell envelope, no gene assigned.
- phosphatidyl-L-serine (1-16:0, 2-18:2) + H2O → linoleate + 1-acylglycerophosphoserine (16:0) + H+ in the cell envelope. PS phospholipase B (1-16:0, 2-18:2), cell envelope, encoded by PAPLA_05497.
- 1-acylglycerophosphoserine (16:0) + H2O → sn-glycero-3-phosphoserine + H+ + palmitate in the cell envelope. LPS phospholipase B (16:0), cell envelope, encoded by PAPLA_05497.
- phosphatidyl-L-serine (1-16:0, 2-18:2) [endoplasmic reticulum membrane] ⇌ phosphatidyl-L-serine (1-16:0, 2-18:2) [mitochondrial membrane]. phosphatidyl-L-serine (1-16:0, 2-18:2) transport, ER membrane-mitochondrial membrane, no gene assigned.
- phosphatidyl-L-serine (1-16:0, 2-18:2) + H+ → phosphatidylethanolamine (1-16:0, 2-18:2) + CO2 in the mitochondrial membrane. PS decarboxylase (1-16:0, 2-18:2), mitochondrial membrane, encoded by PAPLA_00279.
- phosphatidylethanolamine (1-16:0, 2-18:2) [endoplasmic reticulum membrane] ⇌ phosphatidylethanolamine (1-16:0, 2-18:2) [mitochondrial membrane]. phosphatidylethanolamine (1-16:0, 2-18:2) transport, ER membrane-mitochondrial membrane, no gene assigned.
- phosphatidyl-L-serine (1-16:0, 2-18:2) [endoplasmic reticulum membrane] ⇌ phosphatidyl-L-serine (1-16:0, 2-18:2) [vacuolar membrane]. phosphatidyl-L-serine (1-16:0, 2-18:2) transport, ER membrane-vacuolar membrane, no gene assigned.
- phosphatidyl-L-serine (1-16:0, 2-18:2) + H+ → phosphatidylethanolamine (1-16:0, 2-18:2) + CO2 in the vacuolar membrane. PS decarboxylase (1-16:0, 2-18:2), vacuolar membrane, encoded by PAPLA_01262 or PAPLA_02654.
- phosphatidylethanolamine (1-16:0, 2-18:2) [endoplasmic reticulum membrane] ⇌ phosphatidylethanolamine (1-16:0, 2-18:2) [vacuolar membrane]. phosphatidylethanolamine (1-16:0, 2-18:2) transport, ER membrane-vacuolar membrane, no gene assigned.
- phosphatidyl-L-serine (1-16:0, 2-18:2) [endoplasmic reticulum membrane] → 0.28044 C18:2 chain [cytoplasm] + 0.75998 phosphatidyl-L-serine backbone [endoplasmic reticulum membrane] + 0.25642 C16:0 chain [cytoplasm]. phosphatidyl-L-serine (1-16:0, 2-18:2) [endoplasmic reticulum membrane] SLIME rxn, no gene assigned.
- phosphatidyl-L-serine (1-16:0, 2-18:2) [endoplasmic reticulum membrane] → 0.28044 C18:2 chain [cytoplasm] + 0.75998 phosphatidyl-L-serine backbone [endoplasmic reticulum membrane] + 0.25642 C16:0 chain [cytoplasm]. phosphatidyl-L-serine (1-16:0, 2-18:2) [endoplasmic reticulum membrane] SLIME rxn, no gene assigned.
- phosphatidate (1-16:0, 2-18:2) + H2O → diglyceride (1-16:0, 2-18:2) + phosphate in the endoplasmic reticulum membrane. PA phosphatase (1-16:0, 2-18:2), endoplasmic reticulum membrane, encoded by PAPLA_05530.
- diglyceride (1-16:0, 2-18:2) + CDP-choline → phosphatidylcholine (1-16:0, 2-18:2) + H+ + CMP in the endoplasmic reticulum membrane. cholinephosphotransferase (1-16:0, 2-18:2), endoplasmic reticulum membrane, encoded by PAPLA_02595.
- phosphatidylcholine (1-16:0, 2-18:2) + diglyceride (1-16:0, 2-18:1) ⇌ triglyceride (1-16:0, 2-18:1, 3-18:2) + 1-acylglycerophosphocholine (16:0) in the endoplasmic reticulum membrane. PC (1-16:0, 2-18:2) diacylglycerol (1-16:0, 2-18:1) acyltransferase, endoplasmic reticulum membrane, encoded by PAPLA_04447.
- phosphatidylcholine (1-18:1, 2-18:2) + diglyceride (1-16:0, 2-18:1) ⇌ triglyceride (1-16:0, 2-18:1, 3-18:2) + 1-acylglycerophosphocholine (18:1) in the endoplasmic reticulum membrane. PC (1-18:1, 2-18:2) diacylglycerol (1-16:0, 2-18:1) acyltransferase, endoplasmic reticulum membrane, encoded by PAPLA_04447.
- phosphatidylethanolamine (1-16:0, 2-18:2) + diglyceride (1-16:0, 2-18:1) ⇌ triglyceride (1-16:0, 2-18:1, 3-18:2) + 1-acylglycerophosphoethanolamine (16:0) in the endoplasmic reticulum membrane. PE (1-16:0, 2-18:2) diacylglycerol (1-16:0, 2-18:1) acyltransferase, endoplasmic reticulum membrane, encoded by PAPLA_04447.
- phosphatidylethanolamine (1-18:1, 2-18:2) + diglyceride (1-16:0, 2-18:1) ⇌ triglyceride (1-16:0, 2-18:1, 3-18:2) + 1-acylglycerophosphoethanolamine (18:1) in the endoplasmic reticulum membrane. PE (1-18:1, 2-18:2) diacylglycerol (1-16:0, 2-18:1) acyltransferase, endoplasmic reticulum membrane, encoded by PAPLA_04447.
- triglyceride (1-16:0, 2-18:1, 3-18:2) [endoplasmic reticulum membrane] → 0.28044 C18:2 chain [cytoplasm] + 0.85737 triglyceride backbone [cytoplasm] + 0.25642 C16:0 chain [cytoplasm] + 0.28246 C18:1 chain [cytoplasm]. triglyceride (1-16:0, 2-18:1, 3-18:2) [endoplasmic reticulum membrane] SLIME rxn, no gene assigned.
- triglyceride backbone [endoplasmic reticulum membrane] ⇌ triglyceride backbone [cytoplasm]. triglyceride transport, ER membrane-cytoplasm, no gene assigned.
- phosphatidylethanolamine (1-18:1, 2-18:1) + diglyceride (1-16:0, 2-18:1) ⇌ 1-acylglycerophosphoethanolamine (18:1) + triglyceride (1-16:0, 2-18:1, 3-18:1) in the endoplasmic reticulum membrane. PE (1-18:1, 2-18:1) diacylglycerol (1-16:0, 2-18:1) acyltransferase, endoplasmic reticulum membrane, encoded by PAPLA_04447.
- diglyceride (1-16:0, 2-18:2) + phosphatidylethanolamine (1-18:1, 2-18:1) ⇌ triglyceride (1-16:0, 2-18:2, 3-18:1) + 1-acylglycerophosphoethanolamine (18:1) in the endoplasmic reticulum membrane. PE (1-18:1, 2-18:1) diacylglycerol (1-16:0, 2-18:2) acyltransferase, endoplasmic reticulum membrane, encoded by PAPLA_04447.
- diglyceride (1-16:0, 2-18:2) + phosphatidylcholine (1-16:0, 2-18:1) ⇌ triglyceride (1-16:0, 2-18:2, 3-18:1) + 1-acylglycerophosphocholine (16:0) in the endoplasmic reticulum membrane. PC (1-16:0, 2-18:1) diacylglycerol (1-16:0, 2-18:2) acyltransferase, endoplasmic reticulum membrane, encoded by PAPLA_04447.
- diglyceride (1-16:0, 2-18:2) + phosphatidylcholine (1-18:1, 2-18:1) ⇌ triglyceride (1-16:0, 2-18:2, 3-18:1) + 1-acylglycerophosphocholine (18:1) in the endoplasmic reticulum membrane. PC (1-18:1, 2-18:1) diacylglycerol (1-16:0, 2-18:2) acyltransferase, endoplasmic reticulum membrane, encoded by PAPLA_04447.
- diglyceride (1-16:0, 2-18:2) + phosphatidylethanolamine (1-16:0, 2-18:1) ⇌ triglyceride (1-16:0, 2-18:2, 3-18:1) + 1-acylglycerophosphoethanolamine (16:0) in the endoplasmic reticulum membrane. PE (1-16:0, 2-18:1) diacylglycerol (1-16:0, 2-18:2) acyltransferase, endoplasmic reticulum membrane, encoded by PAPLA_04447.
- triglyceride (1-16:0, 2-18:2, 3-18:1) [endoplasmic reticulum membrane] ⇌ triglyceride (1-16:0, 2-18:2, 3-18:1) [lipid particle]. TAG (1-16:0, 2-18:2, 3-18:1) transport, ER membrane-lipid particle, no gene assigned.
- triglyceride (1-16:0, 2-18:2, 3-18:1) + H2O → diglyceride (1-16:0, 2-18:2) + H+ + oleate in the lipid particle. TAG lipase (1-16:0, 2-18:2, 3-18:1), lipid particle, encoded by PAPLA_00532.
- diglyceride (1-16:0, 2-18:2) + H2O → linoleate + H+ + 1-monoglyceride (16:0) in the lipid particle. DAG lipase (1-16:0, 2-18:2), lipid particle, encoded by PAPLA_00532.
- linoleate + CoA + ATP → linoleoyl-CoA + diphosphate + AMP in the lipid particle. fatty-acid--CoA ligase (linoleate), lipid particle, encoded by PAPLA_01188 or PAPLA_04263.
- linoleoyl-CoA + 1-acyl-sn-glycerol 3-phosphate (18:0) → phosphatidate (1-18:0, 2-18:2) + CoA in the lipid particle. 1-acyl-sn-glycerol-3-phosphate acyltransferase (1-18:0, 2-18:2), lipid particle, encoded by PAPLA_01612 or PAPLA_02926 or PAPLA_04498.
- phosphatidate (1-18:0, 2-18:2) [endoplasmic reticulum membrane] ⇌ phosphatidate (1-18:0, 2-18:2) [lipid particle]. phosphatidate (1-18:0, 2-18:2) transport, ER membrane-lipid particle, no gene assigned.
- linoleoyl-CoA + diglyceride (1-16:0, 2-18:1) → triglyceride (1-16:0, 2-18:1, 3-18:2) + CoA in the lipid particle. diacylglycerol acyltransferase (1-16:0, 2-18:1, 3-18:2), lipid particle, no gene assigned.
- triglyceride (1-16:0, 2-18:1, 3-18:2) + H2O → linoleate + H+ + diglyceride (1-16:0, 2-18:1) in the lipid particle. TAG lipase (1-16:0, 2-18:1, 3-18:2), lipid particle, encoded by PAPLA_00532.
- diglyceride (1-16:0, 2-18:1) + H2O → H+ + oleate + 1-monoglyceride (16:0) in the lipid particle. DAG lipase (1-16:0, 2-18:1), lipid particle, encoded by PAPLA_00532.
- oleate [cytoplasm] ⇌ oleate [lipid particle]. octadecenoate (n-C18:1) transport, cytoplasm-lipid particle, no gene assigned.
- CoA + ATP + oleate → diphosphate + AMP + oleoyl-CoA in the lipid particle. fatty-acid--CoA ligase (oleate), lipid particle, encoded by PAPLA_01188 or PAPLA_04263.
- oleoyl-CoA + 1-acyl-sn-glycerol 3-phosphate (18:0) → CoA + phosphatidate (1-18:0, 2-18:1) in the lipid particle. 1-acyl-sn-glycerol-3-phosphate acyltransferase (1-18:0, 2-18:1), lipid particle, encoded by PAPLA_01612 or PAPLA_02926 or PAPLA_04498.
- phosphatidate (1-18:0, 2-18:1) [endoplasmic reticulum membrane] ⇌ phosphatidate (1-18:0, 2-18:1) [lipid particle]. phosphatidate (1-18:0, 2-18:1) transport, ER membrane-lipid particle, no gene assigned.
- oleoyl-CoA [cytoplasm] ⇌ oleoyl-CoA [lipid particle]. oleoyl-CoA transport, cytoplasm-lipid particle, no gene assigned.
- oleoyl-CoA + diglyceride (1-16:0, 2-18:1) → CoA + triglyceride (1-16:0, 2-18:1, 3-18:1) in the lipid particle. diacylglycerol acyltransferase (1-16:0, 2-18:1, 3-18:1), lipid particle, no gene assigned.
- triglyceride (1-16:0, 2-18:1, 3-18:1) + H2O → H+ + oleate + diglyceride (1-16:0, 2-18:1) in the lipid particle. TAG lipase (1-16:0, 2-18:1, 3-18:1), lipid particle, encoded by PAPLA_00532.
- diglyceride (1-16:0, 2-18:1) [endoplasmic reticulum membrane] ⇌ diglyceride (1-16:0, 2-18:1) [lipid particle]. diglyceride (1-16:0, 2-18:1) transport, ER membrane-lipid particle, no gene assigned.
- triglyceride (1-16:0, 2-18:1, 3-18:1) [endoplasmic reticulum membrane] ⇌ triglyceride (1-16:0, 2-18:1, 3-18:1) [lipid particle]. TAG (1-16:0, 2-18:1, 3-18:1) transport, ER membrane-lipid particle, no gene assigned.
- diglyceride (1-16:0, 2-18:2) + oleoyl-CoA → triglyceride (1-16:0, 2-18:2, 3-18:1) + CoA in the lipid particle. diacylglycerol acyltransferase (1-16:0, 2-18:2, 3-18:1), lipid particle, no gene assigned.
- oleoyl-CoA + diglyceride (1-18:0, 2-18:1) → CoA + triglyceride (1-18:0, 2-18:1, 3-18:1) in the lipid particle. diacylglycerol acyltransferase (1-18:0, 2-18:1, 3-18:1), lipid particle, no gene assigned.
- triglyceride (1-18:0, 2-18:1, 3-18:1) + H2O → H+ + oleate + diglyceride (1-18:0, 2-18:1) in the lipid particle. TAG lipase (1-18:0, 2-18:1, 3-18:1), lipid particle, encoded by PAPLA_00532.
- diglyceride (1-18:0, 2-18:1) + H2O → H+ + oleate + 1-monoglyceride (18:0) in the lipid particle. DAG lipase (1-18:0, 2-18:1), lipid particle, encoded by PAPLA_00532.
- H2O + 1-monoglyceride (18:0) → H+ + palmitate + glycerol in the lipid particle. MAG lipase (1-18:0:0), lipid particle, encoded by PAPLA_03769.
- glycerol [lipid particle] ⇌ glycerol [cytoplasm]. glycerol transport, lipid particle-cytoplasm, no gene assigned.
- glycerol [cytoplasm] → glycerol [extracellular]. glycerol transport via channel, no gene assigned.
- glycerol [extracellular] + H+ [extracellular] → glycerol [cytoplasm] + H+ [cytoplasm]. glycerol transport, encoded by PAPLA_00630 or PAPLA_01743 or PAPLA_05481 or PAPLA_05589 or PAPLA_05952.
- 1-monoglyceride (18:0) [endoplasmic reticulum membrane] ⇌ 1-monoglyceride (18:0) [lipid particle]. 1-monoglyceride (18:0) transport, ER membrane-lipid particle, no gene assigned.
- linoleoyl-CoA + diglyceride (1-18:0, 2-18:1) → triglyceride (1-18:0, 2-18:1, 3-18:2) + CoA in the lipid particle. diacylglycerol acyltransferase (1-18:0, 2-18:1, 3-18:2), lipid particle, no gene assigned.
- triglyceride (1-18:0, 2-18:1, 3-18:2) + H2O → linoleate + H+ + diglyceride (1-18:0, 2-18:1) in the lipid particle. TAG lipase (1-18:0, 2-18:1, 3-18:2), lipid particle, encoded by PAPLA_00532.
- diglyceride (1-18:0, 2-18:1) [endoplasmic reticulum membrane] ⇌ diglyceride (1-18:0, 2-18:1) [lipid particle]. diglyceride (1-18:0, 2-18:1) transport, ER membrane-lipid particle, no gene assigned.
- triglyceride (1-18:0, 2-18:1, 3-18:1) [endoplasmic reticulum membrane] ⇌ triglyceride (1-18:0, 2-18:1, 3-18:1) [lipid particle]. TAG (1-18:0, 2-18:1, 3-18:1) transport, ER membrane-lipid particle, no gene assigned.
- diglyceride (1-18:0, 2-18:2) + oleoyl-CoA → triglyceride (1-18:0, 2-18:2, 3-18:1) + CoA in the lipid particle. diacylglycerol acyltransferase (1-18:0, 2-18:2, 3-18:1), lipid particle, no gene assigned.
- triglyceride (1-18:0, 2-18:2, 3-18:1) + H2O → diglyceride (1-18:0, 2-18:2) + H+ + oleate in the lipid particle. TAG lipase (1-18:0, 2-18:2, 3-18:1), lipid particle, encoded by PAPLA_00532.
- diglyceride (1-18:0, 2-18:2) + H2O → linoleate + H+ + 1-monoglyceride (18:0) in the lipid particle. DAG lipase (1-18:0, 2-18:2), lipid particle, encoded by PAPLA_00532.
- linoleoyl-CoA + diglyceride (1-18:0, 2-18:2) → triglyceride (1-18:0, 2-18:2, 3-18:2) + CoA in the lipid particle. diacylglycerol acyltransferase (1-18:0, 2-18:2, 3-18:2), lipid particle, no gene assigned.
- triglyceride (1-18:0, 2-18:2, 3-18:2) + H2O → linoleate + diglyceride (1-18:0, 2-18:2) + H+ in the lipid particle. TAG lipase (1-18:0, 2-18:2, 3-18:2), lipid particle, encoded by PAPLA_00532.
- diglyceride (1-18:0, 2-18:2) [endoplasmic reticulum membrane] ⇌ diglyceride (1-18:0, 2-18:2) [lipid particle]. diglyceride (1-18:0, 2-18:2) transport, ER membrane-lipid particle, no gene assigned.
- triglyceride (1-18:0, 2-18:2, 3-18:1) [endoplasmic reticulum membrane] ⇌ triglyceride (1-18:0, 2-18:2, 3-18:1) [lipid particle]. TAG (1-18:0, 2-18:2, 3-18:1) transport, ER membrane-lipid particle, no gene assigned.
- diglyceride (1-18:1, 2-18:1) + oleoyl-CoA → triglyceride (1-18:1, 2-18:1, 3-18:1) + CoA in the lipid particle. diacylglycerol acyltransferase (1-18:1, 2-18:1, 3-18:1), lipid particle, no gene assigned.